MNXR123919: nucleoside:proton symport

Reaction: PMF [side 1] + a nucleoside [side 1] = PMF [side 2] + a nucleoside [side 2]
Mass and charge balanced. Transport between compartments.
Compounds:
- PMF (MNXM01; mnx:PMF), H, charge 1, SMILES [H+]
- a nucleoside (MNXM730839; metacycM:Nucleosides), C5H8O3*2, charge 0, SMILES [*][C@@H]1[C@H](O)[C@@H](CO)O[C@H]1[*]

The same reaction in each source database:
- MetaCyc TRANS-RXN-108 (nucleoside:proton symport): H+ [outside] + a nucleoside [outside] => H+ [inside] + a nucleoside [inside]
